PCBP4 (poly(rC) binding protein 4)
Signalling relations curated in SPIKE. Organism: Homo sapiens.

- Upstream: TP53 activates (+) PCBP4 by transcription regulation [Zhu 2000, PMID 10891498]
- Interacts with: PCBP1 (IP) [PMID 16713569]; RBFOX1 (Y2H) [PMID 16713569]; QKI (IP) [PMID 16713569]; RNF138 (IP) [PMID 16713569]